INP53 (SGD:S000005635)
Organism: Saccharomyces cerevisiae S288C
Type: Gene Ontology causal activity model

Annotated activities:
- INP53 acts in phosphatidylinositol dephosphorylation [PMID 10224048]
- INP53 has phosphatidylinositol-3,5-bisphosphate 5-phosphatase activity [PMID 10224048]
- INP53 has phosphatidylinositol-3-phosphate phosphatase activity [PMID 10224048]
- INP53 has phosphatidylinositol-4,5-bisphosphate 5-phosphatase activity [PMID 9438131]
- INP53 has phosphatidylinositol-4-phosphate phosphatase activity [PMID 10224048]
Other statements:
- INP53 (located in actin cortical patch) [PMID 11094088]
- INP53 (located in cytoplasm) [PMID 11094088]
- INP53 (located in membrane) [PMID 9560389]